Thermodynamics of the reactions of _-lactamase (EC 3.5.2.6), NIST TECRDB

ampicillin(aq) + H2O(l) = ampicillinoic acid(aq)
  Grime J.K.; Tan B.; Anal. Chim. Acta; 107 319 (1979). Method: calorimetry. Buffer: Tris + HCl.
  - ΔH -125.8 kJ/mol, T 298.15 K, pH 7.5
ampicillin(aq) + H2O(l) = ampicillinoic acid(aq)
  Kishore N.; Tewari Y.B.; Yap W.T.; Goldberg R.N.; Biophys. Chem.; 49 163 (1994). Method: HPLC. Buffer: phosphate.
  - ΔH -76.4 kJ/mol, T 298.15 K, pH 6.51
  - ΔH -76.9 kJ/mol, T 298.15 K, pH 7.06
  - ΔH -83.2 kJ/mol, T 298.15 K, pH 7.50
  - ΔH -84.0 kJ/mol, T 298.15 K, pH 7.96
  - ΔH -78.0 kJ/mol, T 304.65 K, pH 6.58
penicillin G(aq) + H2O(l) = penicillinoic acid(aq)
  Grime J.K.; Tan B.; Anal. Chim. Acta; 107 319 (1979). Method: calorimetry. Buffer: Tris + HCl.
  - ΔH -114.7 kJ/mol, T 298.15 K, pH 7.5
penicillin G(aq) + H2O(l) = penicillinoic acid(aq)
  Kishore N.; Tewari Y.B.; Yap W.T.; Goldberg R.N.; Biophys. Chem.; 49 163 (1994). Method: calorimetry. Buffer: phosphate.
  - ΔH -79.5 kJ/mol, T 298.15 K, pH 6.01
  - ΔH -77.1 kJ/mol, T 298.15 K, pH 6.98
  - ΔH -78.4 kJ/mol, T 298.15 K, pH 7.00
  - ΔH -78.9 kJ/mol, T 298.15 K, pH 7.01
  - ΔH -77.7 kJ/mol, T 298.15 K, pH 7.51
  - ΔH -77.1 kJ/mol, T 304.65 K, pH 6.53
  - ΔH -76.5 kJ/mol, T 310.15 K, pH 6.53
penicillin G(aq) + H2O(l) = penicillinoic acid(aq)
  Kishore N.; Tewari Y.B.; Yap W.T.; Goldberg R.N.; Biophys. Chem.; 49 163 (1994). Method: HPLC. Buffer: phosphate.
  - K' 2.9, T 298.15 K, pH 6.01, rating A
phenoxymethylpenicillin(aq) + H2O(l) = phenoxymethylpenicillinoic acid(aq)
  Grime J.K.; Tan B.; Anal. Chim. Acta; 107 319 (1979). Method: calorimetry. Buffer: Tris + HCl.
  - ΔH -120.5 kJ/mol, T 298.15 K, pH 7.5